Caption: JNK‐mediated metabolic perturbation promotes proteostatic balance in the aging brain. Elevated JNK activity reduces IIS activity systemically, reducing glucose uptake, stimulating Foxo activity, and limiting the age‐related activation of the Tor pathway, thus reducing translation and maintaining higher levels of autophagy (Kapahi et al., ; Sarbassov, Ali, & Sabatini, ; Wang et al., ). At the same time, we find that JNK also induces the expression of G6PD in neurons, shifting metabolic carbon flux from glycolysis into the pentose phosphate pathway. The resulting increase in NADPH concentration in neurons increases the concentration of reduced glutathione, limiting protein damage, and associated protein aggregation. We propose that the coordinated control of IIS activity, Tor signaling, and metabolic flux by chronically elevated JNK activity thus results in broad proteostatic protection and lifespan extension
Paper: JNK modifies neuronal metabolism to promote proteostasis and longevity. Lifen Wang, et al. Aging Cell. 2019 Jun;18(3):e12849. PMC6516429, F6
Pathway figure: JNK‐mediated metabolic perturbation promotes proteostatic balance in the aging brain
